MUC2 (mucin 2, oligomeric mucus/gel-forming)
Signalling relations curated in SPIKE. Organism: Homo sapiens.

Interacts with: CFTR (Y2H) [PMID 17145710]